Negative regulation of DRD1-mediated signaling following phosphorylation by PKC (Human).
Organism: Homo sapiens
Type: Gene Ontology causal activity model
Gene products: ADCY6, DRD1, GNAS, PRKCA

Activities in causal order:
1. calcium,diacylglycerol-dependent serine/threonine kinase activity, enabled by PRKCA [PMID 20969574]
   input: DRD1 [PMID 20969574]
   part of: negative regulation of dopamine receptor signaling pathway [PMID 20969574]
   directly negatively regulates (-) step 2 (DRD1 dopamine neurotransmitter receptor activity, coupled via Gs) [PMID 20969574]

2. dopamine neurotransmitter receptor activity, coupled via Gs, enabled by DRD1 [PMID 33571432]
   input: GNAS [PMID 33571432]; dopaminium(1+) [PMID 33571432]
   occurs in: postsynaptic membrane [PMID 24040266]
   part of: adenylate cyclase-activating dopamine receptor signaling pathway [PMID 33571432]
   directly positively regulates (+) step 3 (GNAS G protein activity) [PMID 37963465]

3. G protein activity, enabled by GNAS [PMID 17110384]
   occurs in: cytoplasmic side of plasma membrane [PMID 12135370]
   part of: adenylate cyclase-activating dopamine receptor signaling pathway [PMID 17110384]
   directly positively regulates (+) step 4 (ADCY6 adenylate cyclase activity) [PMID 17110384]

4. adenylate cyclase activity, enabled by ADCY6 [PMID 17916776, PMID 23842570]
   output: 3',5'-cyclic AMP [PMID 17916776, PMID 23842570]
   part of: adenylate cyclase-activating G protein-coupled receptor signaling pathway [PMID 17110384]